Organism: Shigella boydii serotype 4 (strain Sb227)

Member: Phosphate acyltransferase, gene plsX (SBO_1973), UniProt Q31ZE5, EC 2.3.1.274
  a fatty acyl-[ACP] + phosphate = an acyl phosphate + holo-[ACP] [RHEA:42292]
  Location: Cytoplasm
  Function: Catalyzes the reversible formation of acyl-phosphate (acyl-PO(4)) from acyl-[acyl-carrier-protein] (acyl-ACP). This enzyme utilizes acyl-ACP as fatty acyl donor, but not acyl-CoA.
  Evidence for the pathway: by sequence model
Member: Glycerol-3-phosphate acyltransferase, gene plsY (SBO_2915), UniProt Q31WX6, EC 2.3.1.15, 2.3.1.n5
  sn-glycerol 3-phosphate + an acyl-CoA = a 1-acyl-sn-glycero-3-phosphate + CoA [RHEA:15325]
  a fatty acyl-[ACP] + sn-glycerol 3-phosphate = a 1-acyl-sn-glycero-3-phosphate + holo-[ACP] [RHEA:42300]
  Location: Cell inner membrane; Multi-pass membrane protein
  Function: Catalyzes the transfer of an acyl group from acyl-ACP to glycerol-3-phosphate (G3P) to form lysophosphatidic acid (LPA). This enzyme can also utilize acyl-CoA as fatty acyl donor, but not acyl-PO(4).
  Evidence for the pathway: by sequence model

Pathway: phospholipid metabolism (lipid metabolism) in Shigella boydii serotype 4 (strain Sb227).
